boric acid
Mus musculus, Comparative Toxicogenomics Database, MeSH C032688

Boric acid results in increased expression of mRNA:
- Akt1, Bcl2, Gck, Il4, Ins1, Ins2, Pdx1, Slc2a2, Tgfb1 (PMID 31368021)
- Fn1, Lama5 (PMID 27206737)
- Gclc, Hmox1 (PMID 30196486)
- Ccnd1 (PMID 28285642)

Boric acid results in decreased expression of mRNA:
- Bax, Casp3, Trp53 (PMID 31368021)

Boric acid affects the expression of mRNA:
- Col1a2, Runx2, Sparc (PMID 24704097)

Boric acid results in decreased expression of protein:
- Gapdh, Mmp2 (PMID 28285642)

Boric acid results in increased phosphorylation of protein:
- Eif2s1 (PMID 30196486)

Boric acid affects the localization of protein:
- Nfe2l2 (PMID 30196486)

Interactions in context:
- boric acid inhibits the reaction [[Dexamethasone co-treated with 1-Methyl-3-isobutylxanthine co-treated with INS protein] results in increased expression of ADIPOQ mRNA] (PMID 28285642)
- boric acid inhibits the reaction [[Dexamethasone co-treated with 1-Methyl-3-isobutylxanthine co-treated with INS protein] results in increased expression of and results in increased secretion of ADIPOQ protein] (PMID 28285642)
- boric acid inhibits the reaction [[Dexamethasone co-treated with 1-Methyl-3-isobutylxanthine co-treated with INS protein] results in increased expression of AGT mRNA] (PMID 28285642)
- boric acid inhibits the reaction [[Dexamethasone co-treated with 1-Methyl-3-isobutylxanthine co-treated with INS protein] results in decreased expression of CCND1 protein] (PMID 28285642)
- boric acid inhibits the reaction [[Dexamethasone co-treated with 1-Methyl-3-isobutylxanthine co-treated with INS protein] results in increased expression of CEBPA mRNA] (PMID 28285642)
- boric acid inhibits the reaction [[Dexamethasone co-treated with 1-Methyl-3-isobutylxanthine co-treated with INS protein] results in increased expression of CEBPA protein] (PMID 28285642)
- CTNNB1 protein promotes the reaction [boric acid inhibits the reaction [[Dexamethasone co-treated with 1-Methyl-3-isobutylxanthine co-treated with INS protein] results in increased expression of CEBPA protein]] (PMID 28285642)
- boric acid inhibits the reaction [[Dexamethasone co-treated with 1-Methyl-3-isobutylxanthine co-treated with INS protein] results in increased expression of CEBPB mRNA] (PMID 28285642)
- boric acid inhibits the reaction [[Dexamethasone co-treated with 1-Methyl-3-isobutylxanthine co-treated with INS protein] results in decreased expression of CTNNB1 protein] (PMID 28285642)
- CTNNB1 protein promotes the reaction [boric acid inhibits the reaction [[Dexamethasone co-treated with 1-Methyl-3-isobutylxanthine co-treated with INS protein] results in increased expression of FABP4 protein]] (PMID 28285642)
- CTNNB1 protein promotes the reaction [boric acid inhibits the reaction [[Dexamethasone co-treated with 1-Methyl-3-isobutylxanthine co-treated with INS protein] results in increased expression of PPARG protein]] (PMID 28285642)
- boric acid inhibits the reaction [[Dexamethasone co-treated with 1-Methyl-3-isobutylxanthine co-treated with INS protein] results in decreased expression of DVL2 mRNA] (PMID 28285642)
- EIF2AK3 protein affects the reaction [boric acid affects the localization of NFE2L2 protein] (PMID 30196486)
- EIF2AK3 protein affects the reaction [boric acid results in increased expression of GCLC mRNA] (PMID 30196486)
- EIF2AK3 protein affects the reaction [boric acid results in increased phosphorylation of EIF2S1 protein] (PMID 30196486)
- boric acid inhibits the reaction [[Dexamethasone co-treated with 1-Methyl-3-isobutylxanthine co-treated with INS protein] results in increased expression of FABP4 mRNA] (PMID 28285642)
- boric acid inhibits the reaction [[Dexamethasone co-treated with 1-Methyl-3-isobutylxanthine co-treated with INS protein] results in increased expression of FABP4 protein] (PMID 28285642)
- boric acid inhibits the reaction [[Dexamethasone co-treated with 1-Methyl-3-isobutylxanthine co-treated with INS protein] results in increased expression of FASN mRNA] (PMID 28285642)
- boric acid promotes the reaction [[Dexamethasone co-treated with 1-Methyl-3-isobutylxanthine co-treated with INS protein] results in increased expression of FGF2 protein] (PMID 28285642)
- boric acid inhibits the reaction [[Dexamethasone co-treated with 1-Methyl-3-isobutylxanthine co-treated with INS protein] results in increased expression of GAS6 protein] (PMID 28285642)
- boric acid promotes the reaction [[Dexamethasone co-treated with 1-Methyl-3-isobutylxanthine co-treated with INS protein] results in increased expression of IL6 mRNA] (PMID 28285642)
- boric acid inhibits the reaction [[Dexamethasone co-treated with 1-Methyl-3-isobutylxanthine co-treated with INS protein] results in increased expression of KLF5 mRNA] (PMID 28285642)
- boric acid inhibits the reaction [[Dexamethasone co-treated with 1-Methyl-3-isobutylxanthine co-treated with INS protein] results in increased expression of LEP mRNA] (PMID 28285642)
- boric acid inhibits the reaction [[Dexamethasone co-treated with 1-Methyl-3-isobutylxanthine co-treated with INS protein] results in increased expression of LIPE mRNA] (PMID 28285642)
- boric acid inhibits the reaction [[Dexamethasone co-treated with 1-Methyl-3-isobutylxanthine co-treated with INS protein] results in increased expression of PPARG mRNA] (PMID 28285642)
- boric acid inhibits the reaction [[Dexamethasone co-treated with 1-Methyl-3-isobutylxanthine co-treated with INS protein] results in increased expression of PPARG protein] (PMID 28285642)
- boric acid inhibits the reaction [[Dexamethasone co-treated with 1-Methyl-3-isobutylxanthine co-treated with INS protein] results in increased expression of SLC2A4 mRNA] (PMID 28285642)
- boric acid inhibits the reaction [[Dexamethasone co-treated with 1-Methyl-3-isobutylxanthine co-treated with INS protein] results in increased expression of SLC2A4 protein] (PMID 28285642)
- boric acid inhibits the reaction [[Dexamethasone co-treated with 1-Methyl-3-isobutylxanthine co-treated with INS protein] results in increased expression of SREBF1 mRNA] (PMID 28285642)
- boric acid inhibits the reaction [[Dexamethasone co-treated with 1-Methyl-3-isobutylxanthine co-treated with INS protein] results in increased expression of TNFRSF1A protein] (PMID 28285642)
- boric acid inhibits the reaction [[Dexamethasone co-treated with 1-Methyl-3-isobutylxanthine co-treated with INS protein] results in increased phosphorylation of MAPK1 protein] (PMID 28285642)
- boric acid inhibits the reaction [[Dexamethasone co-treated with 1-Methyl-3-isobutylxanthine co-treated with INS protein] results in increased phosphorylation of MAPK3 protein] (PMID 28285642)
- boric acid results in decreased expression of and results in decreased secretion of LEP protein (PMID 28285642)
- boric acid inhibits the reaction [Lipopolysaccharides results in increased expression of NOS2 mRNA] (PMID 27206737)
- boric acid inhibits the reaction [Lipopolysaccharides results in increased expression of PTGS2 mRNA] (PMID 27206737)

Effects on cell and tissue processes:
- boric acid inhibits the reaction [[Dexamethasone co-treated with 1-Methyl-3-isobutylxanthine co-treated with INS protein] results in increased activation of protein kinase B activity], in 3T3-L1 Cells (PMID 28285642)
- boric acid affects cardiac muscle cell differentiation, in Embryonic Stem Cells (PMID 24704097)
- boric acid results in increased cell population proliferation, in Fibroblasts, Cell Line (PMID 27206737)
- boric acid inhibits the reaction [Lipopolysaccharides results in increased nitric oxide biosynthetic process], in RAW 264.7 Cells (PMID 27206737)
- boric acid affects osteoblast differentiation, in Embryonic Stem Cells (PMID 24704097)
- boric acid results in decreased positive regulation of cell population proliferation, in 3T3-L1 Cells (PMID 28285642)
- boric acid results in decreased positive regulation of cell population proliferation, in Induced Pluripotent Stem Cells, Cell Line, Tumor (PMID 28285642)
- boric acid results in decreased positive regulation of cell population proliferation, in Adipocytes, Multipotent Stem Cells, Cell Line (PMID 28285642)
- boric acid results in increased positive regulation of cell population proliferation, in Insulin-Secreting Cells, Cell Line, Tumor (PMID 31368021)
- boric acid results in decreased positive regulation of fat cell differentiation, in 3T3-L1 Cells (PMID 28285642)
- boric acid results in decreased positive regulation of fat cell differentiation, in Induced Pluripotent Stem Cells, Cell Line, Tumor (PMID 28285642)
- boric acid results in decreased positive regulation of fat cell differentiation, in Adipocytes, Multipotent Stem Cells, Cell Line (PMID 28285642)
- boric acid results in increased positive regulation of glutathione peroxidase activity, in Insulin-Secreting Cells, Cell Line, Tumor (PMID 31368021)
- boric acid results in increased positive regulation of insulin secretion, in Insulin-Secreting Cells, Cell Line, Tumor (PMID 31368021)
- boric acid results in increased positive regulation of lipid catabolic process, in 3T3-L1 Cells (PMID 28285642)
- boric acid inhibits the reaction [[Dexamethasone co-treated with 1-Methyl-3-isobutylxanthine co-treated with INS protein] results in increased positive regulation of lipid storage], in 3T3-L1 Cells (PMID 28285642)
- boric acid inhibits the reaction [[Dexamethasone co-treated with 1-Methyl-3-isobutylxanthine co-treated with INS protein] results in increased positive regulation of lipid storage], in Induced Pluripotent Stem Cells, Cell Line, Tumor (PMID 28285642)
- boric acid inhibits the reaction [[Dexamethasone co-treated with 1-Methyl-3-isobutylxanthine co-treated with INS protein] results in increased positive regulation of lipid storage], in Adipocytes, Multipotent Stem Cells, Cell Line (PMID 28285642)
- CTNNB1 protein promotes the reaction [boric acid inhibits the reaction [[Dexamethasone co-treated with 1-Methyl-3-isobutylxanthine co-treated with INS protein] results in increased positive regulation of lipid storage]], in 3T3-L1 Cells (PMID 28285642)
- boric acid inhibits the reaction [[Dexamethasone co-treated with 1-Methyl-3-isobutylxanthine co-treated with INS protein] results in increased positive regulation of mitotic cell cycle phase transition], in 3T3-L1 Cells (PMID 28285642)
- boric acid results in decreased positive regulation of sequestering of triglyceride, in 3T3-L1 Cells (PMID 28285642)
- boric acid results in increased positive regulation of superoxide dismutase activity, in Insulin-Secreting Cells, Cell Line, Tumor (PMID 31368021)
- boric acid results in increased wound healing, spreading of cells, in Fibroblasts, Cell Line (PMID 27206737)
